Relations of Homo sapiens MIR3136 in Comparative Toxicogenomics Database, through Pathway Commons

MIR3136 is affected by birabresib [PMID 30076183]; paraquat [PMID 28619522]; sodium arsenite [PMID 28972549].